Organism: Bdellovibrio bacteriovorus (strain ATCC 15356 / DSM 50701 / NCIMB 9529 / HD100)

Sub-pathway: UDP from UMP (UMPK route)
Step 1 of 1: Uridylate kinase, gene pyrH (Bd3783), UniProt Q6MGY5, EC 2.7.4.22
  UMP + ATP = UDP + ADP [RHEA:24400]
  Regulation: Allosterically activated by GTP. Inhibited by UTP.
  Location: Cytoplasm
  Evidence for the pathway: by sequence model

Sub-pathway: CTP from UDP
Step 2 of 2: CTP synthase, gene pyrG (Bd0808), UniProt Q6MPP0, EC 6.3.4.2
  UTP + L-glutamine + ATP + H2O = CTP + L-glutamate + ADP + phosphate + 2 H(+) [RHEA:26426]
  L-glutamine + H2O = L-glutamate + NH4(+) [RHEA:15889]
  UTP + NH4(+) + ATP = CTP + ADP + phosphate + 2 H(+) [RHEA:16597]
  Regulation: Allosterically activated by GTP, when glutamine is the substrate; GTP has no effect on the reaction when ammonia is the substrate. The allosteric effector GTP functions by stabilizing the protein conformation that binds the tetrahedral intermediate(s) formed during glutamine hydrolysis. Inhibited by the product CTP, via allosteric rather than competitive inhibition.
  Evidence for the pathway: by sequence model

Pathway: CTP biosynthesis via de novo pathway (pyrimidine metabolism) in Bdellovibrio bacteriovorus (strain ATCC 15356 / DSM 50701 / NCIMB 9529 / HD100).
